myo-inositol 1,3-bisphosphate (Homo sapiens): relations recorded in Recon X
These relations were computed from reaction records, so a cited paper may support only one of the underlying steps.

myo-inositol 1,3-bisphosphate is produced from 1D-myo-inositol 1,3,4-trisphosphate(6-) [PMID 2906139, 7608176, 9295334].
myo-inositol 1,3-bisphosphate is used to produce 1D-myo-inositol 1-phosphate(2-) [PMID 2906139].